CPPED1 (Homo sapiens): relations recorded in Comparative Toxicogenomics Database
Pathway Commons computed the links between genes from records about chemicals. Many just mean that two genes share a chemical or a treatment in the cited papers.

CPPED1 has its state changed by OGA.
CPPED1 is affected by 4,4'-sulfonyldiphenol [PMID 31601247]; Bisphenol B [PMID 34186270]; Resveratrol [PMID 23557933]; S-(1,2-dichlorovinyl)-L-cysteine [PMID 35811015]; aflatoxin B1 [PMID 20106945, 21641981]; all-trans-retinoic acid [PMID 23724009, 33167477]; arsenite(3-) [PMID 23974009]; benzo[a]pyrene [PMID 20064835, 32234424]; bisphenol A [PMID 25181051, 29275510, 33221593]; cadmium dichloride [PMID 24527689]; carbamazepine [PMID 25979313]; cisplatin [PMID 27594783]; cobalt dichloride [PMID 19320972, 24386269]; copper(II) sulfate [PMID 19549813]; cyclosporin A [PMID 20106945, 25562108]; entinostat [PMID 27188386]; enzyme inhibitor [PMID 23301498]; formaldehyde [PMID 23649840]; fulvestrant [PMID 31601247]; lipopolysaccharide [PMID 35811015]; methotrexate [PMID 24449571]; methyl methanesulfonate [PMID 23649840]; nickel atom [PMID 23195993]; nickel sulfate [PMID 22714537]; silicon dioxide [PMID 25351596].
CPPED1 is affected by sodium arsenite [PMID 22714537, 28589171]; valproic acid [PMID 29154799].